Toll-like receptors (TLR) cascades

Organism: Gallus gallus
Source: Reactome R-GGA-437987; GO: toll-like receptor signaling pathway (GO:0002224)

Parent pathway: Innate Immune System
Contains the pathways:
- TLR7 cascade
- TLR2 subfamily cascade
- TLR15 cascade
- TLR21 cascade
- TLR4 cascade
- TLR5 cascade
- TLR3 cascade

Toll-like receptors (TLRs) are a group of highly conserved pathogen recognition receptors which initiate and regulate the immune response by controlling cytokine and chemokines expression.
Mammalian and avian lineages diverged from the common ancestor approximately 300 millions years ago. Although most of the genes encoding proteins of the chicken TLR cascade molecules have not been cloned and characterized directly, analyses of the chicken genome sequence has defined ten TLRs [Lynn et al. 2003, Temperley ND et al. 2008]. The avian TLR repertoire consists of single orthologs of mammalian TLRs 3, 4, 5 and 7 and distinct new chicken genes TLR15 and TLR21. The TLR2 subfamily is represented by tandemly duplicated avian TLR2 and TLR1 genes and consists of two isoforms of each gene - TLR2 type1 and 2, TLR1 type1 and 2. No functional orthologs of mammalian TLR8, TLR9 and TLR10 have been detected in the chicken genome. However, chicken heterophils and spleen cells are responsive to the broad range of mammalian TLR antagonists including ligands that stimulate mammalian TLR7/8 and TLR9 [Schwarz et al. 2007, He et al. 2006, Kogut et al. 2007].
TLR signaling pathways are highly conserved among vertebrates and the chicken proteins involved in the TLR signaling cascade show moderate to high identity with their human counterparts [Yilmaz et al. 2005, Temperley et al. 2008, Cormican et al. 2009]. Thus, a homology-based strategy was used to reconstruct most parts of the chicken TLR pathways in this Reactome module.
All TLRs share a similar structure consisting of N-terminus ectodomain with several leucine-rich regions (LRR), one or two trans-membrane domains and an intracellular C-terminus Toll/Interleukin-1 receptor domain (TIR).
Activation of TLR pathways occurs upon recognition and interaction with conserved motifs expressed by invading microbes, also known as pathogen-associated molecular patterns (PAMPs). Each TLR recognizes specific PAMPs.
Upon PAMP binding TLRs form heterodimers (TLR2 subfamily) or homodimers (all other TLRs). Activated TLRs recruit one or several TIR adaptor proteins myeloid differentiation primary response gene 88 (MyD88), TIR domain containing adaptor protein (TIRAP or MAL), TIR domain-containing adapter protein inducing IFN-beta (TRIF or TIKAM-1), and TRIF related adaptor molecule (TRAM). The fifth known adaptor SARM binds TIR as a negative competitor to TRIF.
All TLRs except TLR3 can initiate downstream signaling through MyD88 adaptor protein. In the MyD88-dependent pathway, once the adaptor is bound to TLR, it leads to recruitment of IL1 receptor associated kinase family IRAK, followed by activation of tumour necrosis factor receptor-associated factor 6 (TRAF6). TRAF6 is an ubiquitin E3 ligase, which in turn induces TGF-beta activating kinase 1 (TAK1) autophosphorylation. Once activated, TAK1 can ultimately mediate the induction of the transcription factor NF-kB or the mitogen-activated protein kinases (MAPK), such as JNK, p38 and ERK. This results in the translocation of the activated NF-kB and MAPKs to the nucleus and the initiation of appropriate gene transcription leading to the production of many proinflammatory cytokines and antimicrobial peptides.
In contrast to other TLRs, TLR3 functions only through the MyD88-independent signaling cascade, recruiting TRIF, which in turn leads to the interferon regulatory factor 3 or 7 (IRF3/7) activation. Activated IRF3 or 7 mediates innate anti-viral responses through interferon-beta expression.
Mammalian TLR4 can ultimately utilize both MyD88-dependent (controlled by the MyD88-TIRAP pair of adaptors) and MyD88-independent (controlled by TRAM-TRIF adaptor proteins) signaling pathways, in contrast, chicken TLR4 signaling is mediated by MyD88-TIRAP exlusively.
PMID: 18241342, 16098593, 15936435, 15578175, 17316136, 19539094, 17045653, 23628643, 18031254, 19627256, 12814703

Genes (sub-pathways included) (58): CHUK, Cd14, DUSP14, DUSP16, DUSP3, DUSP4, DUSP5, DUSP8, ENSGALP00000020155, ENSGALP00000021757, IRF3, JUN, LY96, MAP2K2, MAP2K4, MAP3K7, MAP3K7IP3, MAPK10, MAPK12, MAPK13, MAPK14, MAPK3, MAPK8, MAPK9, MAPKAPK2, MAPKAPK3, MKP1, MKP3, MYD88, NFKB1, NFKBIA, RCJMB04_15c17, RCJMB04_17b10, RCJMB04_18i8, RCJMB04_19d10, RCJMB04_21a21, RCJMB04_25f21, RCJMB04_29d24, RCJMB04_29g15, RCJMB04_3o20, RCJMB04_8f10, RELA, RIP-1, RPS27A, TBK1, TICAM1, TIRAP, TLR1, TLR15, TLR1Lb, TLR2-1, TLR3, TLR4, TLR5, TRAF6, UBA52, UBB, UBE2V1
Salmonella enterica subsp. enterica serovar Typhimurium str. LT2 genes: fliC, fljB